pth2ra (ZFIN:ZDB-GENE-991123-10)
GO-CAM causal activity model. Organism: Danio rerio.

Annotated activities:
- pth2ra acts causally upstream of or within adenylate cyclase-activating G protein-coupled receptor signaling pathway [PMID 15297442]
- pth2ra has parathyroid hormone receptor activity [PMID 10965877]
- pth2ra has peptide receptor activity [PMID 15297442]